P-type Mg2+ transporter
EC 7.2.2.14
Class: Translocases > Catalysing the translocation of inorganic cations > Linked to the hydrolysis of a nucleoside triphosphate
Systematic name: ATP phosphohydrolase (P-type, Mg2+-importing)
Also called: Mg2+-transporting P-type ATPase; Mg2+-transporting ATPase; Mg2+-importing ATPase; magnesium-translocating P-type ATPase; mgtA (gene name); mgtB (gene name)

Reaction
  ATP + H2O + Mg2+[side 1] = ADP + phosphate + Mg2+[side 2]

Substrates
  ATP; H2O; Mg2+[side 1]

Products
  ADP; phosphate; Mg2+[side 2]

Comment
  A P-type ATPase that undergoes covalent phosphorylation during the transport cycle. A bacterial enzyme that imports Mg2+ with, rather than against, the Mg2+ electrochemical gradient. The enzyme is also involved in Ni2+ import.

Orthologs
  P-type Mg2+ transporter (mgtA, mgtB, K01531): E. coli mgtA

History
  EC 7.2.2.14 created 2000 as EC 3.6.3.2, modified 2001, transferred 2018 to EC 7.2.2.14

References
  Snavely MD et al. The mgtB Mg2+ transport locus of Salmonella typhimurium encodes a P-type ATPase. J Biol Chem 266:815-23 (1991) PMID:1824701
  Maguire ME. MgtA and MgtB: prokaryotic P-type ATPases that mediate Mg2+ influx. J Bioenerg Biomembr 24:319-28 (1992) PMID:1328179
  Tao T et al. Magnesium transport in Salmonella typhimurium: mgtA encodes a P-type ATPase and is regulated by Mg2+ in a manner similar to that of the mgtB P-type ATPase. J Bacteriol 177:2654-62 (1995) PMID:7751273
